Organism: Homo sapiens
Source: CORUM
Cell line: PC3 cells
Purification: coimmunoprecipitation; cosedimentation; fluorescence microscopy
Reference: PMID 27332895

Subunits (3):
- AURKA (aurora kinase A): Aurora kinase A
- AURKB (aurora kinase B): Aurora kinase B
- INCENP (inner centromere protein): Inner centromere protein

Complex: AuroraB-AuroraC-INCENP complex
Functions: protein stabilization
Disease: Prostate cancer
